Immunoendocrine Dysregulation during Gestational Diabetes Mellitus: The Central Role of the Placenta
Immunoendocrine Dysregulation during Gestational Diabetes Mellitus: The Central Role of the Placenta. Andrea Olmos-Ortiz, et al. Int J Mol Sci. 2021 Aug;22(15):8087. PMC8348825, F1

Main molecular pathways disturbed in GDM placentae. In this schematic, we highlight in red main molecules reported as overexpressed/overactivated in GDM placentae, whereas downregulation is highlighted in green. High expression of phospho-IR-A and phospho-IR-B has been reported in the GDM placenta. After insulin binding, IR-A phosphorylates IRS-1 and recruits Scheme 2. and Grb2 proteins which induce the GTPase activity of Ras, and then a GDP is exchanged by a GTP. This initiates a subsequent cascade of phosphorylations of Raf, MEK, and Erk 1/2. Finally, overexpressed phospho-Erk proteins translocate to the nucleus and recognize SRE sites favoring active transcription of c-fos and Elk-1. FOS proteins have been implicated as regulators of cell proliferation, survival, differentiation, and transformation. This pathway mediates increased placental weight and increased fetal growth in GDM. Additionally, increased levels of free IGF-I resulting from low IGFBPs serum concentrations also activate IR-A signaling as well as IGF1R and are related to proliferative effects. IGF-I excess has been also implicated in macrosomia and excessive placental growth in GDM women. On the other hand, after insulin binding to IR-B, phospho-IRS-1 activates PI3K and leads the formation of PIP3 from PIP2. Then, PIP3 activates Akt which mediates diverse metabolic effects; one of them includes GLUT4 translocation from endosomes to the cellular membrane through TBC1D4 signaling. High expression of GLUT1 and GLUT9, and probably GLUT4, mediates high glucose uptake in the GDM placenta, which can also participate in fetal and placental growth through an excess of this energetic substrate. Finally, GDM placentae present high expression of leptin and its receptor. High expression of phospho-leptin receptor recruits JaK-2 protein and activates STAT 3 or 5 proteins. Then, STATs dimerize and translocate to the nucleus and recognize GAS sites and provoke transcription of VEGF, MMP-2, MMP-9, TNF-α, IL-1α, IL-1β, IFN-α, IFN-γ, among others, which exacerbate the inflammatory placental milieu and contribute to stimulating the angiogenic process. Additionally, activation of the leptin receptor can also crosstalk with MAPK and Akt pathways. Sustained overactivation of all these pathways finally leads to clinical insulin and leptin resistance. GAS: Gamma-activated sequence. GDM: Gestational diabetes mellitus; GLUTs: Glucose transporters; IGFBPs: IGF-I binding proteins; IGF-I: Insulin-like Growth Factor 1; IGF1R: IGF-I receptor; INS: Insulin; IR-A: Insulin receptor type A; IR-B: Insulin receptor type B; LEP: Leptin; LR: Leptin receptor; SRE: Serum response elements.

Possible Homo sapiens genes, matched automatically to the figure's text: GRB2, LEP, JAK2, IRS1, IL1B, ELK1, TBC1D4, INS, IGF1R
Possible Mus musculus genes, matched automatically to the figure's text: Grb2, Lep, Jak2, Sh2, Stat3, Ifna, Tbc1d4, ras, Igf1r
